4-iodoaniline
Mesocricetus auratus, Comparative Toxicogenomics Database, MeSH C013067

Interactions in context:
- NAT2 protein results in increased acetylation of 4-iodoaniline (PMID 15627487)
